Protein: par1
Species: Schizosaccharomyces pombe
Database: Gene Ontology annotations (PomBase)
Regulator gene: SPCC188.02, serine/threonine protein phosphatase PP2A regulatory subunit B-56 Par1

Activated targets (1):
- ppa2 (SPBC16H5.07c), serine/threonine protein phosphatase PP2A catalytic subunit Ppa2: target of protein phosphatase activator activity, experiment, during or as part of meiotic centromeric cohesion protection in anaphase I, PMID 20383139; target of protein phosphatase activator activity, experiment, during or as part of meiotic anaphase I, meiotic centromeric cohesion protection in anaphase I, PMID 33888556
